Protein: NFI1
Species: Saccharomyces cerevisiae S288C
Database: Gene Ontology annotations (SGD)
Regulator gene: S000005682, SUMO ligase NFI1

Targets (4):
- CDC3 (S000004306), septin CDC3: target of SUMO transferase activity, direct assay, PMID 12761287
- RFA1 (S000000065), replication factor A subunit protein RFA1: target of SUMO transferase activity, mutant phenotype, PMID 23122649
- RAD59 (S000002217), Rad59p: target of SUMO transferase activity, mutant phenotype, PMID 23122649
- RAD52 (S000004494), recombinase RAD52: target of SUMO transferase activity, mutant phenotype, PMID 23122649
